Left side:
- L-isoleucyl-[protein]: GENERIC:19140; reactive part L-isoleucine residue (CHEBI:30009)
- AH2 [hydrogen donor]: CHEBI:17499; formula H2R, charge 0; SMILES [H]*[H]
- 2 x S-adenosyl-L-methionine [S-adenosyl-L-methionine zwitterion]: CHEBI:59789; formula C15H23N6O5S, charge 1; SMILES C[S+](CC[C@H]([NH3+])C(=O)[O-])C[C@H]1O[C@@H](n2cnc3c(N)ncnc32)[C@H](O)[C@@H]1O
Right side:
- methylcyclopropylglycine-[protein]: GENERIC:19141; reactive part methylcyclopropylglycine residue (CHEBI:229546)
- A [hydrogen acceptor]: CHEBI:13193; formula R, charge 0; SMILES *
- 2 x 5'-deoxyadenosine: CHEBI:17319; formula C10H13N5O3, charge 0; SMILES C[C@H]1O[C@@H](n2cnc3c(N)ncnc32)[C@H](O)[C@@H]1O
- 2 x L-methionine [L-methionine zwitterion]: CHEBI:57844; formula C5H11NO2S, charge 0; SMILES CSCC[C@H]([NH3+])C(=O)[O-]
- 2 x H(+) [hydron]: CHEBI:15378; formula H, charge 1; SMILES [H+]
Reaction SMILES (left to right): *N[C@H](C(*)=O)[C@@H](C)CC.[H]*[H].C[S+](CC[C@H]([NH3+])C(=O)[O-])C[C@H]1O[C@@H](N2C=NC3=C2N=CN=C3N)[C@H](O)[C@@H]1O.C[S+](CC[C@H]([NH3+])C(=O)[O-])C[C@H]1O[C@@H](N2C=NC3=C2N=CN=C3N)[C@H](O)[C@@H]1O>>*N[C@H](C(*)=O)C1CC1C.C[C@H]1O[C@@H](N2C=NC3=C(N)N=CN=C32)[C@H](O)[C@@H]1O.C[C@H]1O[C@@H](N2C=NC3=C(N)N=CN=C32)[C@H](O)[C@@H]1O.CSCC[C@H]([NH3+])C(=O)[O-].CSCC[C@H]([NH3+])C(=O)[O-].*.[H+].[H+]
Status: approved, chemically balanced.

Enzymes curated in Swiss-Prot (1 proteins, 1 organisms):
- Paramaledivibacter caminithermalis (strain DSM 15212 / CIP 107654 / DViRD3) (Clostridium caminithermale): tigE, Radical SAM cyclopropyl synthase TigE (A0A1M6T2I7; physiological direction left-to-right; experimental; PMID:38295270)

Literature: PMID:38295270

These participants make up RHEA:78759: L-isoleucyl-[protein] + AH2 + 2 S-adenosyl-L-methionine = methylcyclopropylglycine-[protein] + 2 5'-deoxyadenosine + 2 L-methionine + A + 2 H(+)
